MIF signaling pathway and its role in tumorigenesis
Pathogenic role for macrophage migration inhibitory factor in glioblastoma and its targeting with specific inhibitors as novel tailored therapeutic approach. Katia Mangano, et al. Oncotarget. 2018 Apr 3;9(25):17951-17970. PMC5915168, F1

Three-dimensional structural data for MIF has been obtained from the Protein Data Bank (https://www.rcsb.org/).

Possible Homo sapiens genes, matched automatically to the figure's text: MIF, CD44, CD74, SRC
